A KEGG ortholog group

Functional classification
  KEGG Orthology (KO) > Brite Hierarchies > Protein families: signaling and cellular processes > Domain-containing proteins not elsewhere classified
  Domain-containing proteins not elsewhere classified > Von Willebrand domain-containing proteins > VWA domain-containing proteins

The ortholog described above: von Willebrand factor A domain-containing protein 5
KEGG ortholog K24510
Symbol: VWA5

Genes in model organisms
  Homo sapiens (human): VWA5B1, VWA5A, VWA5B2
  Mus musculus (house mouse): Vwa5b2, Vwa5a, Vwa5b1
  Rattus norvegicus (rat): Vwa5a, Vwa5b2, Vwa5b1

References
  Martin ES et al. The BCSC-1 locus at chromosome 11q23-q24 is a candidate tumor suppressor gene. Proc Natl Acad Sci U S A 100:11517-22 (2003) doi:10.1073/pnas.1934602100
